Pathway figure: Outline of melatonin biosynthesis in the fish pineal gland
Paper: Mudskippers and Their Genetic Adaptations to an Amphibious Lifestyle. Xinxin You, et al. Animals (Basel). 2018 Feb;8(2):24. PMC5836032, F3
Automatic matches of the figure's words to Homo sapiens gene names (unchecked): SHD, AANAT, ME1, CLOCK
Automatic matches of the figure's words to Mus musculus gene names (unchecked): Shd, Aanat, Me1, Clock

Caption: Outline of melatonin biosynthesis in the fish pineal gland []. (A) Photoreceptive and transmission system; (B) Melatonin synthesis pathway; (C) Biological functions of melatonin. Aralkylamine N-acetyltransferase (AANAT, shown highlighted in the center of the figure), is the key to melatonin biosynthesis in vertebrates, being upregulated and downregulated on a circadian rhythm with other neuromodulators. AANAT exists in tetrapods as a single gene, whereas there are three genes in teleosts (AANAT1a, AANAT1b, and AANAT2). BP contains all the three AANATs, whereas PM has lost AANAT1a []. Abbreviations: AAAD, aromatic-l-amino-acid decarboxylase; ASMT, acetylserotonin-O-methyltransferase; Ca, calcium; cAMP, cyclic adenosine monophosphate; PKA, protein kinase A; HTrp, 5-hydroxytryptophan; 5-HT, 5-hydroxytryptamine; NAS, N-acetylserotonin; MEL, melatonin; Trp, tryptophan; TPH, tryptophan hydroxylase.
